6-formylindolo(3,2-b)carbazole
Sus scrofa, Comparative Toxicogenomics Database, MeSH C111855

Interactions in context:
- 6-formylindolo(3,2-b)carbazole promotes the reaction [sodium arsenite promotes the reaction [deoxynivalenol results in increased expression of ATG5 mRNA]] (PMID 35381244)
- 6-formylindolo(3,2-b)carbazole promotes the reaction [sodium arsenite promotes the reaction [deoxynivalenol results in increased expression of ATG5 protein]] (PMID 35381244)
- 6-formylindolo(3,2-b)carbazole promotes the reaction [sodium arsenite promotes the reaction [deoxynivalenol results in increased expression of BECN1 mRNA]] (PMID 35381244)
- 6-formylindolo(3,2-b)carbazole inhibits the reaction [sodium arsenite promotes the reaction [deoxynivalenol results in decreased expression of CLDN1 mRNA]] (PMID 35381244)
- 6-formylindolo(3,2-b)carbazole inhibits the reaction [sodium arsenite promotes the reaction [deoxynivalenol results in decreased expression of CLDN1 protein]] (PMID 35381244)
- 6-formylindolo(3,2-b)carbazole promotes the reaction [sodium arsenite promotes the reaction [deoxynivalenol results in increased expression of MAP1LC3A mRNA]] (PMID 35381244)
- 6-formylindolo(3,2-b)carbazole inhibits the reaction [sodium arsenite promotes the reaction [deoxynivalenol results in decreased expression of OCLN mRNA]] (PMID 35381244)
- 6-formylindolo(3,2-b)carbazole inhibits the reaction [sodium arsenite promotes the reaction [deoxynivalenol results in decreased expression of TJP1 mRNA]] (PMID 35381244)
- 6-formylindolo(3,2-b)carbazole inhibits the reaction [sodium arsenite promotes the reaction [deoxynivalenol results in decreased expression of TJP1 protein]] (PMID 35381244)

Effects on cell and tissue processes:
- 6-formylindolo(3,2-b)carbazole inhibits the reaction [sodium arsenite promotes the reaction [deoxynivalenol results in decreased epithelial cell-cell adhesion]], in Jejunum, Epithelial Cells, Cell Line (PMID 35381244)
